MNXR171655: reaction in the MetaNetX namespace

Reaction: acetyl-CoA (MNXM1104266) + S-[(2R)-succino]-L-cysteine (MNXM746982) = H(+) (MNXM1) + CoA (MNXM727276) + N-acetyl-S-(2-succino)-L-cysteine (MNXM747757)
Mass and charge balanced.
EC numbers: 2.3.1.M101

The same reaction in each source database:
- MetaCyc RXN8J2-151: S-(2-succinyl)-L-cysteine + acetyl-CoA => N-acetyl-S-(2-succinyl)-L-cysteine + coenzyme A + H+
- Rhea 61440: S-(2-succino)-L-cysteine + acetyl-CoA = N-acetyl-S-(2-succino)-L-cysteine + CoA + H(+)
